Reaction: 3 Hydroxydodecanoic 5 en acid (MNXM1092439) + ATP (MNXM3) + CoA (MNXM727276) = diphosphate (MNXM11) + (R)-Hydroxydodecanoyl-5-en-CoA (MNXM6020) + AMP (MNXM728294)
Not balanced or not checked.
Compounds:
- 3 Hydroxydodecanoic 5 en acid (MNXM1092439; biggM:R_3hdd5ea)
- ATP (MNXM3; chebi:30616), C10H12N5O13P3, charge -4, SMILES NC1=NC=NC2=C1N=CN2[C@@H]1O[C@H](COP(=O)([O-])OP(=O)([O-])OP(=O)([O-])[O-])[C@@H](O)[C@H]1O
- CoA (MNXM727276; chebi:57287), C21H32N7O16P3S, charge -4, SMILES CC(C)(COP(=O)([O-])OP(=O)([O-])OC[C@H]1O[C@@H](N2C=NC3=C2N=CN=C3N)[C@H](O)[C@@H]1OP(=O)([O-])[O-])[C@@H](O)C(=O)NCCC(=O)NCCS
- diphosphate (MNXM11; chebi:33019), HO7P2, charge -3, SMILES [H]OP(=O)([O-])OP(=O)([O-])[O-]
- (R)-Hydroxydodecanoyl-5-en-CoA (MNXM6020; biggM:R_3hcddec5ecoa)
- AMP (MNXM728294; chebi:456215), C10H12N5O7P, charge -2, SMILES NC1=NC=NC2=C1N=CN2[C@@H]1O[C@H](COP(=O)([O-])[O-])[C@@H](O)[C@H]1O

The same reaction in each source database:
- BiGG: AMP C10H12N5O7P + Diphosphate + (R)-Hydroxydodecanoyl-5-en-CoA = ATP C10H12N5O13P3 + Coenzyme A + 3 Hydroxydodecanoic 5 en acid

Names: R 3 Hydroxyacid Acyl CoA Synthetase C121

Source identifiers: BiGG ACSPHAC121
MetaNetX MNXR154384
